A compound

Properties
* Formula: C14H9ClF2N2O2
* Exact mass: 310.0321
* Mol weight: 310.68

Classification
* Pesticides > Pesticides > Insect growth regulators > Chitin synthesis inhibitors

The compound described above: Diflubenzuron
KEGG compound C14427
Also called: N-(4-Chlorophenylcarbamoyl)-2,6-difluorobenzamide

Comment
* Same as: D07829

Cross-references
* CAS: 35367-38-5
* PubChem: 17395427
* ChEBI: 34703
* J-GLOBAL: J1.888K
